Dgkb, diacylglycerol kinase, beta (Rattus norvegicus)

Lipid-related gene in the LIPID MAPS Proteome Database (LMP012647). Gene ID 54248. UniProt P49621.

Synonyms: Dagk;
Alternate names: diacylglycerol kinase beta; DGK-beta; DAG kinase beta; diglyceride kinase beta; Diacylglycerol kinase 90kDa; 90 kDa diacylglycerol kinase; diacylglycerol kinase beta, 90kDa;
Map Location: 6q21
EC Number: 2.7.1.107
Summary: beta isotype of the diacylglycerol kinase family, regulates intracellular concentrations of the second messenger diacylglycerol (DAG) [RGD, Feb 2006]
Catalytic Activity: ATP + 1,2-diacyl-sn-glycerol = ADP + 1,2- diacyl-sn-glycerol 3-phosphate.
Enzyme Regulation: Stimulated by phosphatidylserine.
Function: Exhibits high phosphorylation activity for long-chain diacylglycerols.
Similarity: Belongs to the eukaryotic diacylglycerol kinase family
Similarity: Contains 1 DAGKc domain. {ECO:0000255 PROSITE- ProRule:PRU00783}.
Similarity: Contains 2 EF-hand domains. {ECO:0000255 PROSITE- ProRule:PRU00448}.
Similarity: Contains 2 phorbol-ester/DAG-type zinc fingers
Subcellular Location: Cytoplasm. Membrane. Note=Can be loosely bound to the membranes.
Tissue Specificity: Confined to restricted neuronal populations such as the caudate-putamen, the accumbens nucleus, and the olfactory tubercle.
KEGG pathways: Glycerolipid metabolism; Glycerophospholipid metabolism; Metabolic pathways; Phosphatidylinositol signaling system
GO function: ATP binding (IEA); calcium ion binding (IEA); diacylglycerol kinase activity (IDA); NAD+ kinase activity (IEA)
GO process: intracellular signal transduction (IEA); protein kinase C-activating G-protein coupled receptor signaling pathway (IEA)
GO component: cytoplasm (IEA); membrane (IDA)
Domains: ATP-NAD kinase-like domain; Diacylglycerol kinase type I, N-terminal; Diacylglycerol kinase, accessory domain; Diacylglycerol kinase, catalytic domain; EF-Hand 1, calcium-binding site; EF-hand domain; EF-hand domain pair; Protein kinase C-like, phorbol ester/diacylglycerol-binding domain